# small nucleolar RNA SNORD103
KEGG ortholog K27124
Symbol: SNORD103, U103

[Functional classification]
- KEGG Orthology (KO) > Brite Hierarchies > Protein families: genetic information processing > Ribosome biogenesis
- KEGG Orthology (KO) > Brite Hierarchies > RNA family > Non-coding RNAs
- Ribosome biogenesis > Related small nucleolar RNAs > Box C/D snoRNAs > SnoRNAs act as guides for 2'-O-ribose methylation
- Non-coding RNAs > Small nucleolar RNA

[Genes in model organisms]
- Homo sapiens (human): SNORD103C, SNORD103A, SNORD103B
- Mus musculus (house mouse): Snord85, Gm24091, Gm23711
- Rattus norvegicus (rat): 120103258, 120103260
- Danio rerio (zebrafish): 137488566

[References]
- Dieci G et al. Eukaryotic snoRNAs: a paradigm for gene expression flexibility. Genomics 94:83-8 (2009) doi:10.1016/j.ygeno.2009.05.002
